# PSME3 (proteasome activator subunit 3)

Organism: Homo sapiens
Source: CollecTRI2
Regulator class: candidate transcription cofactor
Content: signed links from curated resources and from text mining of abstracts (ExTRI2); counts in brackets are statements of an increase or a decrease

Activated targets (32):
- AKT1 (AKT serine/threonine kinase 1): ExTRI2; PMID 29702196
- BCL2 (BCL2 apoptosis regulator): ExTRI2 (2 up, 0 down); PMID 28861169, 32328351
- CCL2 (C-C motif chemokine ligand 2): ExTRI2; PMID 29702196
- CCNB1 (cyclin B1): ExTRI2; PMID 31630568
- CCND1 (cyclin D1): ExTRI2 (4 up, 0 down); PMID 32194904, 25908095, 24281003
- CTNNB1 (catenin beta 1): ExTRI2; PMID 32194904
- FOXO1 (forkhead box O1): ExTRI2; PMID 24560667
- HK2 (hexokinase 2): ExTRI2; PMID 37467687
- HMOX1 (heme oxygenase 1): ExTRI2; PMID 36659906
- IL6 (interleukin 6): ExTRI2; PMID 29702196
- KPNB1 (karyopherin subunit beta 1): ExTRI2; PMID 37166548
- LDHA (lactate dehydrogenase A): ExTRI2; PMID 37467687
- LGR5 (leucine rich repeat containing G protein-coupled receptor 5): ExTRI2 (2 up, 0 down); PMID 33933312, 34826093
- MAPT (microtubule associated protein tau): ExTRI2; PMID 36209822
- MYC (MYC proto-oncogene, bHLH transcription factor): ExTRI2 (4 up, 1 down); PMID 25908095, 32194904, 25412630, 37467687, 35625675
- NQO1 (NAD(P)H quinone dehydrogenase 1): ExTRI2; PMID 36659906
- OLR1 (oxidized low density lipoprotein receptor 1): ExTRI2; PMID 30683852
- PARP1 (poly(ADP-ribose) polymerase 1): ExTRI2; PMID 37467687
- PPARGC1A (PPARG coactivator 1 alpha): ExTRI2; PMID 37467687
- PPIA (peptidylprolyl isomerase A): ExTRI2; PMID 31282281
- PSMB8 (proteasome 20S subunit beta 8): ExTRI2; PMID 31171475
- PSMB9 (proteasome 20S subunit beta 9): ExTRI2; PMID 31171475
- RELA (RELA proto-oncogene, NF-kB subunit): ExTRI2; PMID 30816488
- SELE (selectin E): ExTRI2 (2 up, 0 down); PMID 24560667
- SIRT1 (sirtuin 1): ExTRI2; PMID 26158765
- SREBF1 (sterol regulatory element binding transcription factor 1): ExTRI2; PMID 17234812
- SRF (serum response factor): ExTRI2; PMID 36330811
- TGFB1 (transforming growth factor beta 1): ExTRI2; PMID 31205573
- TNF (tumor necrosis factor): ExTRI2; PMID 17135326
- VCAM1 (vascular cell adhesion molecule 1): ExTRI2 (2 up, 0 down); PMID 24560667
- YAP1 (Yes1 associated transcriptional regulator): ExTRI2 (2 up, 0 down); PMID 29437787
- ZBTB16 (zinc finger and BTB domain containing 16): ExTRI2; PMID 31402338

Repressed targets (26):
- ACTA2 (actin alpha 2, smooth muscle): ExTRI2; PMID 36330811
- BMAL1 (basic helix-loop-helix ARNT like 1): ExTRI2; PMID 34741025
- CASP3 (caspase 3): ExTRI2; PMID 32328351
- CDH1 (cadherin 1): ExTRI2 (0 up, 3 down); PMID 31491459, 31767934
- CDKN1A (cyclin dependent kinase inhibitor 1A): ExTRI2 (0 up, 6 down); PMID 32764536, 21830322, 21646385, 23612972, 17588518, 25656993, 32328351, 25482151 and 3 more
- CDKN2A (cyclin dependent kinase inhibitor 2A): ExTRI2 (1 up, 3 down); PMID 32568029, 33553768, 23817020
- CENPV (centromere protein V): ExTRI2 (1 up, 1 down); PMID 21216954, 23104922
- CLOCK (clock circadian regulator): ExTRI2; PMID 34741025
- CRY1 (cryptochrome circadian regulator 1): ExTRI2; PMID 34741025
- CSNK1E (casein kinase 1 epsilon): ExTRI2; PMID 29795381
- GSK3B (glycogen synthase kinase 3 beta): ExTRI2 (0 up, 2 down); PMID 32194904, 26370326
- HMGA2 (high mobility group AT-hook 2): ExTRI2; PMID 35367424
- INS (insulin): ExTRI2 (0 up, 2 down); PMID 21646385, 21830322
- MAFA (MAF bZIP transcription factor A): ExTRI2 (2 up, 4 down); PMID 21646385, 21830322
- PER2 (period circadian regulator 2): ExTRI2 (0 up, 3 down); PMID 34741025
- PML (PML nuclear body scaffold): ExTRI2 (0 up, 2 down); PMID 19556897
- PPP2CB (protein phosphatase 2 catalytic subunit beta): ExTRI2; PMID 33230243
- PSMB5 (proteasome 20S subunit beta 5): ExTRI2 (0 up, 2 down); PMID 36915576
- PTTG1 (PTTG1 regulator of sister chromatid separation, securin): ExTRI2; PMID 17039256
- SLC2A1 (solute carrier family 2 member 1): ExTRI2 (1 up, 1 down); PMID 35367424, 37467687
- SMURF1 (SMAD specific E3 ubiquitin protein ligase 1): ExTRI2 (0 up, 2 down); PMID 20580715
- SMURF2 (SMAD specific E3 ubiquitin protein ligase 2): ExTRI2 (0 up, 2 down); PMID 31491459, 20580715
- STAT3 (signal transducer and activator of transcription 3): ExTRI2 (1 up, 1 down); PMID 36915576, 29702196
- TAGLN (transgelin): ExTRI2; PMID 36330811
- TP53 (tumor protein p53): ExTRI2 (1 up, 8 down); PMID 24531141, 18309296, 25482151, 29611800, 21084564, 23766372, 26201457, 31402338 and 2 more
- UBE3A (ubiquitin protein ligase E3A): ExTRI2; PMID 27902328

Targets with no sign in the literature, given a positive sign by the database's default rules (10):
- CCAR2 (cell cycle and apoptosis regulator 2): ExTRI2; PMID 25361978
- CDKN3 (cyclin dependent kinase inhibitor 3): ExTRI2; PMID 25482151
- CSNK1D (casein kinase 1 delta): ExTRI2; PMID 23766372
- ESR1 (estrogen receptor 1): ExTRI2; PMID 25490392
- NCOA3 (nuclear receptor coactivator 3): ExTRI2; PMID 21646385, 21830322
- NFE2L2 (NFE2 like bZIP transcription factor 2): ExTRI2; PMID 36659906
- PSME1 (proteasome activator subunit 1): ExTRI2; PMID 10608895
- SNAI1 (snail family transcriptional repressor 1): ExTRI2; PMID 31491459
- SNAI2 (snail family transcriptional repressor 2): ExTRI2; PMID 31491459
- TWIST1 (twist family bHLH transcription factor 1): ExTRI2; PMID 31491459
